3,4-dihydroxymandelaldehyde (Homo sapiens): relations recorded in Recon X
These relations were computed from reaction records, so a cited paper may support only one of the underlying steps.

3,4-dihydroxymandelaldehyde is produced from 3,4-dihydroxymandelic acid [PMID 3466164, 10424772, 11790142, 11958479, 12604221, 12616643]; 3,4-dihydroxyphenylethyleneglycol [PMID 3466164]; adrenaline [PMID 8920635, 9653080, 15035803]; noradrenaline [PMID 8920635, 9653080, 15035803].
3,4-dihydroxymandelaldehyde is used to produce 3,4-dihydroxymandelic acid [PMID 3466164, 10424772, 11790142, 11958479, 12604221, 12616643]; 3,4-dihydroxyphenylethyleneglycol [PMID 3466164].